IFIT1 (interferon-induced protein with tetratricopeptide repeats 1)
Signalling relations curated in SPIKE. Organism: Homo sapiens.

- Upstream: ISGF3 activates (+) IFIT1 by transcription regulation [de Veer 1998, PMID 9828129]
- Upstream: IRF3 activates (+) IFIT1 by transcription regulation [Doyle 2002, PMID 12354379]
- Upstream: NFkB activates (+) IFIT1 by transcription regulation [Doyle 2002, PMID 12354379]
- Interacts with: EIF3E (IP) [PMID 16189514]; IFIT3 (IP) [PMID 16189514]